Caption: Tetrahydrofolate (THF)-mediated one-carbon metabolism is required for the synthesis of purines, thymidylate and the remethylation of homocysteine to methionine. The hydroxymethyl group of serine is the major source of one-carbon units which are generated in the mitochondria in the form of formate in a reaction initiated by the PLP-dependent enzyme mSHMT, or in the cytoplasm through the activity of cSHMT. Formate derived in mitochondria can enter the cytoplasm and function as a one-carbon unit for folate metabolism. The transsulfuration pathway is initiated by the PLP-dependent enzyme CBS. The one carbon is labeled in “bold”. MTHFR, methylenetetrahydrofolate reductase; cSHMT, cytoplasmic serine hydroxymethyltransferase; mSHMT, mitochondrial serine hydroxymethyltransferase; TS, thymidylate synthase; AdoMet, S-adenosylmethionine; AdoHcy, S-adenosylhomocysteine; PLP, pyridoxal 5’ phosphate.
Paper: Effect of Vitamin B6 Availability on Serine Hydroxymethyltransferase in MCF-7 Cells. Cheryll Perry, et al. Arch Biochem Biophys. ;462(1):21-27. PMC1976282, F1
Pathway figure: Effect of Vitamin B6 Availability on Serine Hydroxymethyltransferase in MCF-7 Cells
